Organisms with evidence: Pseudomonas putida F1, Clostridium acetobutylicum ATCC 824, Escherichia coli str. K-12 substr. MG1655, Salmonella enterica subsp. enterica serovar Typhimurium str. LT2, Chlamydomonas reinhardtii, Pseudomonas sp. CF600, Bilophila wadsworthia
Source: MetaCyc
The source copy stores no step order; order and directions below are inferred from shared metabolites.

Steps:
1. triethylamine + oxygen + NADPH + H+ => triethylamine N-oxide + H2O + NADP+ (EC 1.14.13.-)
   enzyme: triethylamine monooxygenase, gene not recorded (protein triethylamine monooxygenase [multifunctional])
2. triethylamine N-oxide => diethylamine + acetaldehyde (EC 4.1.2.-)
   enzyme: triethylamine-N-oxide acetaldehyde-lyase, gene not recorded
3. diethylamine + oxygen + NADPH => diethylamine N-oxide + H2O + NADP+ (EC 1.14.13.-)
   enzyme: diethylamine monooxygenase, gene not recorded (protein triethylamine monooxygenase [multifunctional])
4. diethylamine N-oxide + H+ => ethylamine + acetaldehyde (EC 4.1.2.-)
   enzyme: diethylamine-N-oxide acetaldehyde-lyase, gene not recorded
5. H+ + ethylamine + oxygen + NADPH => acetaldehyde + ammonium + NADP+ + H2O (EC 1.14.13.-)
   enzyme: ethylamine monooxygenase, gene not recorded (protein triethylamine monooxygenase [multifunctional])
6. acetaldehyde + coenzyme A + NAD+ <=> acetyl-CoA + NADH + H+ (EC 1.2.1.10)
   enzyme: acylating aldehyde dehydrogenase [Pseudomonas putida], encoded by todI (Q51949)
   enzyme: acetaldehyde dehydrogenase [Clostridium acetobutylicum], encoded by adhE (CA_P0162)
   enzyme: acetaldehyde dehydrogenase [Escherichia coli], encoded by adhE (b1241); cofactors: Fe2+; activated by a thiol, 3-pyridinecarboxaldehyde adenine dinucleotide, NAD+; inhibited by AMP (competitive), guaiacol, ADP-D-ribose, benzaldehyde (competitive), AMP; located in cytosol
   enzyme: acetaldehyde dehydrogenase (acetylating) [Salmonella enterica], encoded by eutE (STM2463)
   enzyme: acetaldehyde dehydrogenase (acetylating) [Escherichia coli], encoded by mhpF (b0351); inhibited by acetaldehyde (competitive); located in cytosol
   enzyme: acetaldehyde dehydrogenase [Chlamydomonas reinhardtii], encoded by ADH1 (A8JI07); located in chloroplast
   enzyme: acetaldehyde dehydrogenase [Escherichia coli], encoded by eutE (b2455); located in cytosol
   enzyme: acetaldehyde dehydrogenase, gene not recorded
   enzyme: aldehyde dehydrogenase, gene not recorded
   enzyme: acetaldehyde dehydrogenase (acylating) [Pseudomonas sp. CF600], encoded by dmpF (Q52060)
   enzyme: acetaldehyde dehydrogenase (acetylating) [Bilophila wadsworthia], encoded by adhE (HMPREF0179_00640)
   enzyme: acetaldehyde dehydrogenase [Pseudomonas putida], encoded by cmtH
   follows step 2, 4

Genes (7): todI, adhE, eutE, mhpF, ADH1, dmpF, cmtH

This is the pathway triethylamine degradation

Identifier: PWY-7085
Pathway class: Amide, Amidine, Amine, and Polyamine Degradation
Expected taxonomic range: Bacteria
